Map3k11 (MGI:MGI:1346880)
Organism: Mus musculus
Type: Gene Ontology causal activity model

Annotated activities:
- Map3k11 has protein binding; input Mapk8ip3 [physical interaction: PMID 15767678]